Ribosomal Proteins and Human Diseases: Pathogenesis, Molecular Mechanisms, and Therapeutic Implications
Ribosomal Proteins and Human Diseases: Pathogenesis, Molecular Mechanisms, and Therapeutic Implications. Wei Wang, et al. Med Res Rev. ;35(2):225-285. PMC4710177, F2

The p53 tumor suppressor coordinates a complicated network of signaling pathways to prevent aberrant cell growth and proliferation. Under normal conditions, the p53 protein expression is tightly regulated and maintained at a low level by murine double minute 2 (MDM2) and MDMX. MDM2 has E3 ligase activity, and mediates the attachment of a ubiquitin (Ub) moiety to p53, which targets it for proteasomal degradation. MDM2 also binds p53 and inhibits its transcriptional activity. MDMX lacks the E3 ligase, but forms a heterodimeric complex with MDM2 to stimulate MDM2-mediated p53 degradation. MDMX also suppresses the transcriptional activity of p53 through its direct interaction with p53. In turn, p53 controls the transcription of MDM2 through a negative feedback loop. MDM2 also targets MDMX for ubiquitination and proteosomal degradation. In response to stress stimuli, the inhibitory effects on p53 are removed through distinct mechanisms, allowing p53 to be activated. For instance, exposures to radiation (ionizing and ultraviolet light) and DNA-damaging agents activate several kinases, such as ataxia telangiectasia mutated (ATM) and ataxia telangiectasia and Rad3 related (ATR), which modify the phosphorylation states of p53, MDMX, and MDM2, leading to conformational changes in these proteins that block their interactions, resulting in p53 stabilization. Oncogenic signals stimulate the production of alternative reading frame (ARF), which binds to MDM2 and stabilizes p53. Defective ribosome biogenesis causes the release of several RPs, which bind to MDM2 and suppress its E3 ligase activity, resulting in p53 accumulation and activation. The consequence of p53 protein activation is the transactivation of several downstream genes. Depending on the cell type and the stressors, the outcome can be cell cycle arrest, apoptosis, DNA repair, or senescence.

Automatic matches of the figure's words to Homo sapiens gene names (unchecked): ATR, ATM, MDM2
